microRNA: hsa-miR-1283
Species: Mus musculus
Database: miRTarBase
Content: experimentally tested microRNA to target interactions; genes are those of the organism named

Weak evidence from HITS-CLIP聽, PMID 24038734 (1):
- Atp9a (ATPase, class II, type 9A)
